glucosinolate biosynthesis from tryptophan

Organism: Arabidopsis thaliana
Source: AraCyc PMN 17

Reactions in order:
1. L-tryptophan + dioxygen + a reduced [NADPH-hemoprotein reductase] => N2-hydroxy-L-tryptophan + an oxidized [NADPH-hemoprotein reductase] + H2O + H+ (RXN-12061)
   enzyme: L-tryptophan N-monooxygenase, encoded by CYP79B2 (AT4G39950.1)
2. N2-hydroxy-L-tryptophan + dioxygen + a reduced [NADPH-hemoprotein reductase] => N2,N2-dihydroxy-L-tryptophan + an oxidized [NADPH-hemoprotein reductase] + H2O (RXN-12062)
   enzyme: N-hydroxy-L-tryptophan monooxygenase, encoded by CYP79B2 (AT4G39950.1)
3. H+ + N2,N2-dihydroxy-L-tryptophan => (E)-(indol-3-yl)acetaldehyde oxime + CO2 + H2O (RXN-12063; spontaneous)
   enzyme: N,N-dihydroxy-L-tryptophan decarboxylase, encoded by CYP79B2 (AT4G39950.1)
4. (E)-(indol-3-yl)acetaldehyde oxime + a reduced [NADPH-hemoprotein reductase] + dioxygen => 1-(1H-indol-3-yl)-2-aci-nitroethane + an oxidized [NADPH-hemoprotein reductase] + H2O (RXN-11413)
   no enzyme is linked to this step in the database
5. 1-(1H-indol-3-yl)-2-aci-nitroethane + glutathione => (Z)-1-(glutathion-S-yl)-N-hydroxy-2-(1H-indol-3-yl)ethan-1-imine + H2O (RXN-11421; spontaneous)
6. (Z)-1-(glutathion-S-yl)-N-hydroxy-2-(1H-indol-3-yl)ethan-1-imine + H2O => (Z)-1-(L-cysteinylglycin-S-yl)-N-hydroxy-2-(1H-indol-3-yl)ethan-1-imine + L-glutamate (EC 3.4.19.16; RXN-11429)
   enzyme: glucosinolate gamma-glutamyl hydrolase, encoded by AT2G23970, AT2G23960, AT4G30550, AT4G30540
   enzyme: Gamma-glutamyl peptidase 1, encoded by AT4G30530; evidence: PMID 19483696. Note: The Arabidopsis gamma-glutamyl peptidase GGP1 (At4G30530) was expressed in E. coli. The recombinant protein was purified. In vitro assay proved enzyme activity with the glutathione-conjugate substrate. In planta, GGP1 is highly co-expressed with the other glucosinolate biosynthetic genes CYP83B1 and SUR1.
7. (Z)-1-(L-cysteinylglycin-S-yl)-N-hydroxy-2-(1H-indol-3-yl)ethan-1-imine + H2O => (Z)-1-(L-cystein-S-yl)-N-hydroxy-2-(1H-indol-3-yl)ethan-1-imine + glycine (EC 3.4.13.23; RXN-19594)
   no enzyme is linked to this step in the database
8. (Z)-1-(L-cystein-S-yl)-N-hydroxy-2-(1H-indol-3-yl)ethan-1-imine + H2O => (Z)-2-(1H-indol-3-yl)-1-thioacetohydroximate + pyruvate + ammonium + H+ (EC 4.4.1.13; RXN-19586)
   enzyme: cysteine-S-conjugate beta-lyase, encoded by AT4G28410, AT2G24850
9. (Z)-1-(L-cysteinylglycin-S-yl)-N-hydroxy-2-(1H-indol-3-yl)ethan-1-imine + H2O => H+ + (Z)-2-(1H-indol-3-yl)-1-thioacetohydroximate + L-seryl-glycine (EC 4.4.1; RXN-11437)
   enzyme: enzyme, encoded by AT4G28410, AT2G24850
   enzyme: alkylthiohydroximate C-S lyase, encoded by AT2G20610; evidence: PMID 14871316. Note: Three lines of evidence were shown to indicate SUR1 is a C-S lyase in glucosinolate biosynthesis: 1) in vivo feeding experiment to the SUR1 mutant plant with p-hydroxyphenylacetaldoxime accumulated the expected C-S lyase substrate S-(p-hydroxyphenylacetohydroximoyl)-L-cysteine; 2) the SUR1 mutant accumulates much less of all glucosinolates measured, compared with the wild type plants, including methionine-, tryptophan- and phenylalanine-derived glucosinolates. It indicates that SUR1 is involved in the C-S lyase step for all glucosinolate biosynthesis; 3) the enzyme activity was further confirmed with the recombinant protein in E. coli, with a commonly used C-S lyase substrate djenkolic acid.
   follows step 6
10. UDP-α-D-glucose + (Z)-2-(1H-indol-3-yl)-1-thioacetohydroximate => desulfoglucobrassicin + UDP (EC 2.4.1.195; RXN-1442)
   enzyme: UDP-glucose:thiohydroximate S-glucosyltransferase, encoded by AT1G24100; evidence: PMID 15584955. Note: The recombinant enzyme was in vitro assayed with the commercially available substrate phenylacetothiohydroximate. And the product was confirmed as the expected desulfobenzylglucosinolate. UGT74B1 does not act with IAA, or salicylic acid. The UGT74B1 mutant accumulates less than half of all glucosinolates measured, compared with the wild type plants, including methionine-, tryptophan- and phenylalanine-derived glucosinolates. It indicates that UGT74B1 is involved in the glucosylation step for all glucosinolate biosynthesis.
   follows step 8
11. desulfoglucobrassicin + 3'-phosphoadenylyl-sulfate => adenosine 3',5'-bisphosphate + H+ + glucobrassicin (EC 2.8.2.24; RXN-1443)
   enzyme: Cytosolic sulfotransferase 17, encoded by AtSOT17 (AT1G18590); evidence: PMID 15358770, 16367753, 19077143. Note: Three sulfotransferases have been identified to specifically catalyze the sulfo transferring reaction involved in glucosinolate biosynthesis. Substrate specificity varies among the three genes in the same ecotype (C24) and between ecotypes (C24 versus Col). AtSOT16 (C24) has broad substrate specificities. Tryptophan and phenylalanine-derived desulfoglucosinolates (desulfoGS) are the best substrates. Also accepts methionine-derived desulfoGS of chain length C3, C4, C5, C6, C7 and C8, although at much lower activities. AtSOT17 (C24) has narrow substrate specificities. Does not act upon tryptophan-derived desulfoGS. Phenylalanine-derived benzyldesulfoglucosinolate is the best substrate. Also accepts methionine derived desulfoGS but has a strong preference for longer side chains, C6, C7 and C8. AtSOT18 (C24) also has narrow substrate specificities. Does not act upon tryptophan-derived desulfoGS. Accepts phenylalanine-derived desulfoGS. Also accepts methionine derived desulfoGS but has a strong preference of longer side chains, C6, C7 and C8. AtSOT18 (Col) has broad substrate specificities with trytophan, phenylalanine and methionine-derived desulfoGS. Here the enzyme data of ATSOT17 came from the C24 ecotype.
   enzyme: indole-3-methyl-desulfoglucosinolate sulfotransferase, encoded by AtSOT16 (AT1G74100); evidence: PMID 15358770, 16367753, 19077143. Note: Three sulfotransferases have been identified to specifically catalyze the sulfo transferring reaction involved in glucosinolate biosynthesis. Substrate specificity varies among the three genes in the same ecotype (C24) and between ecotypes (C24 versus Col). AtSOT16 (C24) has broad substrate specificities. Tryptophan and phenylalanine-derived desulfoglucosinolates (desulfoGS) are the best substrates. Also accepts methionine-derived desulfoGS of chain length C3, C4, C5, C6, C7 and C8, although at much lower activities. AtSOT17 (C24) has narrow substrate specificities. Does not act upon tryptophan-derived desulfoGS. Phenylalanine-derived benzyldesulfoglucosinolate is the best substrate. Also accepts methionine derived desulfoGS but has a strong preference for longer side chains, C6, C7 and C8. AtSOT18 (C24) also has narrow substrate specificities. Does not act upon tryptophan-derived desulfoGS. Accepts phenylalanine-derived desulfoGS. Also accepts methionine derived desulfoGS but has a strong preference of longer side chains, C6, C7 and C8. AtSOT18 (Col) has broad substrate specificities with trytophan, phenylalanine and methionine-derived desulfoGS. Here, the enzyme data of AtSOT16 came from the C24 ecotype.
   enzyme: indolylmethyldesulfoglucosinolate sulfotransferase, encoded by AtSOT18 (AT1G74090); evidence: PMID 15358770, 16367753, 19077143. Note: Three sulfotransferases have been identified to specifically catalyze the sulfo transferring reaction involved in glucosinolate biosynthesis. Substrate specificity varies among the three genes in the same ecotype (C24) and between ecotypes (C24 versus Col). AtSOT16 (C24) has broad substrate specificities. Tryptophan and phenylalanine-derived desulfoglucosinolates (desulfoGS) are the best substrates. Also accepts methionine-derived desulfoGS of chain length C3, C4, C5, C6, C7 and C8, although at much lower activities. AtSOT17 (C24) has narrow substrate specificities. Does not act upon tryptophan-derived desulfoGS. Phenylalanine-derived benzyldesulfoglucosinolate is the best substrate. Also accepts methionine derived desulfoGS but has a strong preference for longer side chains, C6, C7 and C8. AtSOT18 (C24) also has narrow substrate specificities. Does not act upon tryptophan-derived desulfoGS. Accepts phenylalanine-derived desulfoGS. Also accepts methionine derived desulfoGS but has a strong preference of longer side chains, C6, C7 and C8. AtSOT18 (Col) has broad substrate specificities with trytophan, phenylalanine and methionine-derived desulfoGS. Here the enzyme data of AtSOT18 came from the Col ecotype.
12. glucobrassicin + dioxygen + a reduced [NADPH-hemoprotein reductase] => 4-hydroxyglucobrassicin + an oxidized [NADPH-hemoprotein reductase] + H2O (EC 1.14.13; RXN-2162)
   enzyme: CYP81F1 monooxygenase, encoded by AT4G37430; evidence: PMID 21317374. Note: In Arabidopsis, there are four members in the CYP81F subfamily. Heterologous expression and enzyme assay indicated that all four catalyzed the conversion of I3M to 1OH-I3M. However, Genetics data indicated that CYP81F4 is mainly responsible for the generation of 1MO-I3M, the downstream methylated product of 1OH-I3M, in vivo. 1MO-I3M was virtually absent in CYP81F4 knockout mutants [PMID 21317374]. CYP81F1, CYP81F2 and CYP81F3, but not CYP81F4, catalyzed the conversion of I3M to 4OH-I3M. But mutant glucosinolate profiling data only supported the in vivo role of CYP81F2 and CYP81F3. The biological role of CYP81F1 remains to be identified [PMID 21317374].
   enzyme: CYP81F2 monooxygenase, encoded by AT5G57220; evidence: PMID 21317374. Note: In Arabidopsis, there are four members in the CYP81F subfamily. Heterologous expression and enzyme assay indicated that all four catalyzed the conversion of I3M to 1OH-I3M. However, Genetics data indicated that CYP81F4 is mainly responsible for the generation of 1MO-I3M, the downstream methylated product of 1OH-I3M, in vivo. 1MO-I3M was virtually absent in CYP81F4 knockout mutants [PMID 21317374]. CYP81F1, CYP81F2 and CYP81F3, but not CYP81F4, catalyzed the conversion of I3M to 4OH-I3M. But mutant glucosinolate profiling data only supported the in vivo role of CYP81F2 and CYP81F3. The biological role of CYP81F1 remains to be identified [PMID 21317374].
   enzyme: enzyme, encoded by AT1G66540, AT2G23220, AT5G36220, AT4G37320, AT5G67310, AT2G23190
   enzyme: CYP81F3 monooxygenase, encoded by AT4G37400; evidence: PMID 21317374. Note: In Arabidopsis, there are four members in the CYP81F subfamily. Heterologous expression and enzyme assay indicated that all four catalyzed the conversion of I3M to 1OH-I3M. However, Genetics data indicated that CYP81F4 is mainly responsible for the generation of 1MO-I3M, the downstream methylated product of 1OH-I3M, in vivo. 1MO-I3M was virtually absent in CYP81F4 knockout mutants [PMID 21317374]. CYP81F1, CYP81F2 and CYP81F3, but not CYP81F4, catalyzed the conversion of I3M to 4OH-I3M. But mutant glucosinolate profiling data only supported the in vivo role of CYP81F2 and CYP81F3. The biological role of CYP81F1 remains to be identified [PMID 21317374].
13. S-adenosyl-L-methionine + 4-hydroxyglucobrassicin => 4-methoxyglucobrassicin + S-adenosyl-L-homocysteine + H+ (EC 2.1.1; RXN-2163)
   enzyme: enzyme, encoded by AT5G37170, AT1G21110, AT5G53810, AT1G77530, AT1G21130
   enzyme: indole glucosinolate methyltransferase, encoded by IGMT1 (AT1G21100), IGMT2 (AT1G21120)
14. glucobrassicin + dioxygen + a reduced [NADPH-hemoprotein reductase] => 1-hydroxyglucobrassicin + an oxidized [NADPH-hemoprotein reductase] + H2O (EC 1.14.14; RXN-18166)
   enzyme: CYP81F4 monooxygenase, encoded by AT4G37410
   follows step 11
15. S-adenosyl-L-methionine + 1-hydroxyglucobrassicin => neoglucobrassicin + S-adenosyl-L-homocysteine + H+ (EC 2.1.1; RXN-2161)
   enzyme: indole glucosinolate methyltransferase, encoded by IGMT5 (AT1G76790)

Genes (37): CYP79B2, AT2G23970, AT2G23960, GGP1, GGP3, AT4G30540, AT4G28410, TAT3, SUR1, UGT74B1, SOT17, SOT16, SOT18, CYP91A2, CYP81F2, AT1G66540, CYP81D6, CYP81D1, CYP81D5, CYP81F3, CYP81G1, CYP81D7, AT5G37170, IGMT1, IGMT3, AT5G53810, IGMT2, AT1G77530, IGMT4, CYP81F4, IGMT5, UGT74F1, CYP83B1, GGT4, AT4G28420, CYP79B3, AT1G58265

Identifier: PWY-601
Pathway class: Glucosinolate Biosynthesis
References: PMID 12049923, 12464638, 10681464, 10922360, 12970475, 19483696, 20303821, 18458837, 15584955, 15358770

Summary:
Supporting evidence for this pathway in Arabidopsis thaliana col: The expected taxonomic range of the pathway includes Arabidopsis thaliana col, and, enzyme(s) that catalyzes one or more of the key reactions in this pathway were predicted in Arabidopsis thaliana col. Summary from MetaCyc: General Background Glucosinolates are secondary metabolites found in 16 plant families, including agriculturally important crop plants of the Brassicaceae such cabbage, mustard, oilseed rape, and broccoli, as well as the model plant Arabidopsis thaliana, and are responsible for the typical sharp taste and odor of these plants. The glucosinolates are substituted β-thioglucoside N-hydroxysulfates that are formed from any one of eight amino acids, namely, L-alanine, L-valine, L-leucine, L-isoleucine, L-phenylalanine, L-methionine, L-tyrosine and L-tryptophan. Over 115 naturally occurring glucosinolates have been identified. Much of the diversity amongst glucosinolates arises from the addition of different sized alkyl groups to the side chain of the amino acids, principally valine, phenylalanine and methionine [PMID 18458837]. They are grouped into aliphatic, aromatic, and indolic types, depending on whether they are derived from methionine, phenylalanine and tyrosine, or tryptophan. Indolylmethyl glucosinolates are found mainly in leaves. For a review, see [PMID 12049923]. It should be noted that the anomeric configuration of the glucosinolates is presented in the literature in an inconsistent manner, sometimes as (E)-isomers and sometimes as (Z)-isomers. However, it is now accepted that while the early oxime is in (E)-configuration, the configuration is converted to (Z) by the activity of EC 1.14.14.43, or EC 1.14.14.45, and remains as such. Glucosinolates are stored in the vacuole and come into contact with the enzyme EC 3.2.1.147 (myrosinase) upon breakage of the cell. Myrosinase de-glucosylates the glucosinolates, resulting in formation of nitriles, isothiocyanates and thiocyanates. The precise product that is formed depends on the glucosinolate and whether an epithiospecifier protein is present. The breakdown products give the typical sharp taste and odor to many of the members of brassicaceae that are eaten, such as raddish and mustard. Arabidopsis has been shown to accumulate at least 23 different glucosinolates in both seeds and leaves. About This Pathway Most of our knowledge on glucosinolate metabolism came from studies in Arabidopsis thaliana, which accumulates over 30 different glucosinolates derived from chain-elongated L-methionine (ranging from L-homomethionine to L-hexahomomethionine), L-tryptophan, and L-phenylalanine. As a consequence, little is known about the biosynthesis of glucosinolates derived from other amino acids. The early part of the biosynthetic pathways leading to the formation of glucosinolates are very similar to those involved in cyanogenic glucosides biosynthesis. The pathways begin with an amino acid N-monooxygenase, which is invariably a cytochrome P450 of the CYP79 family. The enzyme catalyzes the multistep conversion of the parent amino acid (or in some cases its chain-elongated form) into the corresponding oxime, the key intermediate of both glucosinolates and cyanogenic glucosides biosynthesis [PMID 11133994, 12464638, 12609033]. In glucosinolate synthesis, the oxime is converted into a glutathione conjugate by the action of different P450 enzymes that belong to the CYP83 family [PMID 11553739, 12970475, 26361733]. Most of the glutathione moiety is cleaved off by peptidases, leaving a thiohydroximate [PMID 19483696], which is subsequently decorated with a sugar [PMID 15584955] and a sulfate group [PMID 15358770], completing the glucosinolate core structure. The side chain is subsequently modified by different tailoring enzymes, resulting in the large variety of different glucosinolates.
